Regulon: soxS regulon
Species: Escherichia coli str. K-12 substr. MG1655
Database: Abasy Atlas
Regulator gene: b4062, DNA-binding transcriptional dual regulator SoxS

Activated targets (42):
- marA (b1531), MarA DNA-binding transcriptional dual regulator: strong evidence
- marB (b1532), multiple antibiotic resistance protein: strong evidence
- acrZ (b0762), small membrane protein that interacts with the AcrAB-TolC multidrug efflux pump: weak evidence
- poxB (b0871), pyruvate oxidase monomer: weak evidence
- acnA (b1276), aconitate hydratase 1: strong evidence
- acrB (b0462), AcrAB-TolC multidrug efflux system - permease subunit: strong evidence
- tolC (b3035), TolC monomer: weak evidence
- acrA (b0463), AcrAB-TolC multidrug efflux system - membrane fusion protein: strong evidence
- marR (b1530), MarR transcriptional repressor: strong evidence
- waaZ (b3624), protein involved in KdoIII attachment during lipopolysaccharide core biosynthesis: weak evidence
- pqiB (b0951), paraquat-inducible protein B: strong evidence
- waaY (b3625), lipopolysaccharide core heptose (II) kinase: weak evidence
- pqiA (b0950), paraquat-inducible protein A: strong evidence
- aldA (b1415), AldA: weak evidence
- inaA (b2237), pH-inducible protein involved in stress response: strong evidence
- ygiC (b3038), predicted enzyme with ATPase activity: weak evidence
- ygiB (b3037), conserved outer membrane protein: weak evidence
- fumC (b1611), fumarase C monomer: strong evidence
- uof (b4637), RyhB-regulated fur leader peptide: strong evidence
- fpr (b3924), flavodoxin NADP+ reductase: strong evidence
- nepI (b3662), purine ribonucleoside efflux transporter: weak evidence
- fldB (b2895), flavodoxin 2: weak evidence
- decR, DNA-binding transcriptional activator DecR: weak evidence
- fldA (b0684), flavodoxin 1: strong evidence
- zinT (b1973), cadmium-induced cadmium binding protein: strong evidence
- b4439, ncRNA: strong evidence
- ybjC (b0850), predicted inner membrane protein: strong evidence
- ymbA (b0952), conserved protein: strong evidence
- sodA (b3908), SodA: strong evidence
- ribA (b1277), GTP cyclohydrolase II: strong evidence
- ybjN (b0853), predicted oxidoreductase: strong evidence
- pgi (b4025), glucose-6-phosphate isomerase: weak evidence
- ompN (b1377), outer membrane pore protein N, non-specific: strong evidence
- ptsG (b1101), glucose PTS permease - PtsG subunit: strong evidence
- nfsA (b0851), NADPH nitroreductase: strong evidence
- ydbK (b1378), pyruvate:flavodoxin oxidoreductase: strong evidence
- nfsB (b0578), NfsB monomer: strong evidence
- fur (b0683), Fur: strong evidence
- nfo (b2159), endonuclease IV: weak evidence
- zwf (b1852), glucose 6-phosphate-1-dehydrogenase: strong evidence
- yrbL (b3207), predicted protein: weak evidence
- rimK (b0852), ribosomal protein S6 modification protein: strong evidence

Repressed targets (3):
- rob (b4396), Rob DNA-binding transcriptional activator: strong evidence
- soxS (b4062), SoxS DNA-binding transcriptional dual regulator: strong evidence
- ompW (b1256), OmpW, outer membrane protein: strong evidence
